Reaction: AH2 + alpha-pinene + O2 = A + Myrtenol + H2O
Not balanced or not checked.
Compounds:
- AH2 (MNXM1102421; seedM:cpd11610)
- alpha-pinene (MNXM1364660; chebi:36740), C10H16, charge 0, SMILES CC1=CCC2CC1C2(C)C
- O2 (MNXM735438; chebi:15379), O2, charge 0, SMILES O=O
- A (MNXM35; chebi:13193), H4*, charge 0, SMILES [H][*]([H])([H])[H]
- Myrtenol (MNXM7549; keggC:C11938), C10H16O, charge 0, SMILES CC1(C)C2CC=C(CO)C1C2
- H2O (WATER; mnx:WATER), H2O, charge 0, SMILES [H]O[H]

The same reaction in each source database:
- ModelSEED: O2 + AH2 + alpha-Pinene = H2O + Myrtenol + A

Names: alpha-Pinene dehydrogenase

Source identifiers: ModelSEED rxn39711
MetaNetX MNXR183148
